Left side:
- a 1,2-diacyl-3-O-(beta-D-galactosyl)-sn-glycerol [1,2-diacyl-3-β-D-galactosyl-sn-glycerol]: CHEBI:17615; formula C11H16O10R2, charge 0; SMILES [1*]C(=O)OC[C@H](CO[C@@H]1O[C@H](CO)[C@H](O)[C@H](O)[C@H]1O)OC([2*])=O
- H2O [water]: CHEBI:15377; formula H2O, charge 0; SMILES O
Right side:
- an acyl-3-O-(beta-D-galactosyl)-sn-glycerol [monoacyl-3-O-(β-D-galactosyl)-sn-glycerol]: CHEBI:141434; formula C10H17O9R, charge 0; SMILES [1*]OC[C@H](CO[C@@H]1O[C@H](CO)[C@H](O)[C@H](O)[C@H]1O)O[2*]
- a fatty acid [fatty acid anion]: CHEBI:28868; formula CO2R, charge -1; SMILES *C(=O)[O-]
- H(+) [hydron]: CHEBI:15378; formula H, charge 1; SMILES [H+]
Reaction SMILES (left to right): [1*]C(=O)OC[C@H](CO[C@@H]1O[C@H](CO)[C@H](O)[C@H](O)[C@H]1O)OC([2*])=O.[H]O[H]>>[1*]OC[C@H](CO[C@@H]1O[C@H](CO)[C@H](O)[C@H](O)[C@H]1O)O[2*].*C(=O)[O-].[H+]
Status: approved, chemically balanced.

Enzymes curated in Swiss-Prot (4 proteins, 1 organisms):
- Arabidopsis thaliana (Mouse-ear cress): DALL3, Phospholipase A1-Igamma2, chloroplastic (Q3EBR6; physiological direction left-to-right; experimental; PMID:19527719); DALL4, Phospholipase A1-Igamma1, chloroplastic (Q941F1; physiological direction left-to-right; experimental; PMID:19527719); DALL2, Phospholipase A1-Igamma3, chloroplastic (Q9C8J6; physiological direction left-to-right; experimental; PMID:19527719); DALL5, Phospholipase A1-Ialpha2, chloroplastic (Q9SIN9; physiological direction left-to-right; experimental; PMID:19527719)

Literature: PMID:8490016, PMID:15287741, PMID:19527719, PMID:18702514, PMID:236765, PMID:9822688

These participants make up RHEA:57084: a 1,2-diacyl-3-O-(beta-D-galactosyl)-sn-glycerol + H2O = an acyl-3-O-(beta-D-galactosyl)-sn-glycerol + a fatty acid + H(+)
Comment: RHEA:57084 part of RHEA:13189
General form of 5 reaction(s):
- 1,2-didodecanoyl-3-beta-D-galactosyl-sn-glycerol + H2O = dodecanoyl-3-beta-D-galactosyl-sn-glycerol + dodecanoate + H(+) (RHEA:48540)
- 1,2-dioctanoyl-3-O-beta-D-galactosyl-sn-glycerol + H2O = octanoyl-3-(beta-D-galactosyl)-sn-glycerol + octanoate + H(+) (RHEA:48696)
- long chain 1,2-diacyl-3-O-beta-D-galactosyl-sn-glycerol + H2O = long chain acyl-3-O-beta-D-galactosyl-sn-glycerol + a fatty acid + H(+) (RHEA:48700)
- a 1,2-diacyl-3-O-(beta-D-galactosyl)-sn-glycerol + H2O = a 2-acyl-3-O-(beta-D-galactosyl)-sn-glycerol + a fatty acid + H(+) (RHEA:78075)
- a 1,2-diacyl-3-O-(beta-D-galactosyl)-sn-glycerol + H2O = a 1-acyl-3-O-(beta-D-galactosyl)-sn-glycerol + a fatty acid + H(+) (RHEA:78079)
